MNXR116453: RXN-10675.c

Reaction: 3,4-dihydroxybenzoate (MNXM1137687) + H(+) (MNXM1) + ATP (MNXM3) = diphosphate (MNXM11) + 3,4-dihydroxybenzoyl-5'-AMP (MNXM9955)
Mass and charge balanced.
Compounds:
- 3,4-dihydroxybenzoate (MNXM1137687; chebi:36241), C7H5O4, charge -1, SMILES O=C([O-])C1=CC(O)=C(O)C=C1
- H(+) (MNXM1; mnx:PROTON), H, charge 1, SMILES [H+]
- ATP (MNXM3; chebi:30616), C10H12N5O13P3, charge -4, SMILES NC1=NC=NC2=C1N=CN2[C@@H]1O[C@H](COP(=O)([O-])OP(=O)([O-])OP(=O)([O-])[O-])[C@@H](O)[C@H]1O
- diphosphate (MNXM11; chebi:33019), HO7P2, charge -3, SMILES [H]OP(=O)([O-])OP(=O)([O-])[O-]
- 3,4-dihydroxybenzoyl-5'-AMP (MNXM9955; chebi:144942), C17H17N5O10P, charge -1, SMILES NC1=NC=NC2=C1N=CN2[C@@H]1O[C@H](COP(=O)([O-])OC(=O)C2=CC=C(O)C(O)=C2)[C@@H](O)[C@H]1O
EC numbers: 6.2.1.62 (3,4-dihydroxybenzoate--[aryl-carrier protein] ligase)

The same reaction in each source database:
- KEGG R12576: ATP + 3,4-Dihydroxybenzoate <=> Diphosphate + (3,4-Dihydroxybenzoyl)adenylate
- MetaCyc RXN-10675: protocatechuate + ATP + H+ => (3,4-dihydroxybenzoate)adenylate + diphosphate
- Rhea 62468: 3,4-dihydroxybenzoate + ATP + H(+) = 3,4-dihydroxybenzoyl-5'-AMP + diphosphate
- ModelSEED rxn21033 (RXN-10675.c): ATP + Protocatechuate = PPi + 3,4-dihydroxybenzoate-adenylate
